Data on one enzyme class from the literature (BRENDA)
Reaction: UDP-glucuronate + luteolin 7-O-beta-D-glucuronide = UDP + luteolin 7-O-[beta-D-glucuronosyl-(1->2)-beta-D-glucuronide]
Natural substrates and products in Secale cereale: UDP-glucuronic acid + luteolin 7-O-beta-D-glucuronide -> UDP + luteolin 7-O-[beta-D-glucuronosyl-(1->2)-beta-D-glucuronide] (involved in the sequential biosynthesis of luteolin triglucuronide) [Schulz 1988]
Substrates and products in Secale cereale: UDP-glucuronic acid + apigenin 7-O-beta-D-glucuronide -> UDP + apigenin 7-O-[beta-D-glucuronosyl-(1->2)-beta-D-glucuronide] (88% of activity with luteolin 7-O-glucuronide) [Schulz 1988]; UDP-glucuronic acid + chrysoeriol 7-O-beta-D-glucuronide -> UDP + chrysoeriol 7-O-[beta-D-glucuronosyl-(1->2)-beta-D-glucuronide] (65% of activity with luteolin-7-O-glucuronide) [Schulz 1988]; UDP-glucuronic acid + luteolin 7-O-beta-D-glucuronide => UDP + luteolin 7-O-[beta-D-glucuronosyl-(1->2)-beta-D-glucuronide] [Schulz 1988, Anhalt 1992]; UDPglucuronic acid + apigenin 7-O-glucoside -> UDP + apigenin-7-O-beta-D-glucosyl-1,4-beta-D-glucuronoside (51.5% of activity with luteolin 7-O-glucuronide) [Schulz 1988]
Inhibitors (-) in Secale cereale: Ag+ (0.75 mM, 40% inhibition) [Schulz 1988]; Cu2+ (0.75 mM, 40% inhibition) [Schulz 1988]; luteolin (0.1 mM, 50% inhibition) [Schulz 1988]; Pb2+ (0.75 mM, 40% inhibition) [Schulz 1988]; UDP [Schulz 1988]
Ki in Secale cereale: 0.12 mM for UDP [Schulz 1988]
KM in Secale cereale: 0.012 mM for luteolin 7-O-glucuronide [Schulz 1988]; 0.04 mM for UDPglucuronic acid [Schulz 1988]
Specific activity in Secale cereale: 0.96 µmol/min/mg [Schulz 1988]
Localisation in Secale cereale: cytosol (no activity in vacuoles) [Anhalt 1992]
Source tissue in Secale cereale: leaf [Schulz 1988, Anhalt 1992]
Molecular weight in Secale cereale: 37000 Da (gel filtration) [Schulz 1988]
pH optimum in Secale cereale: 6.5 [Schulz 1988]; 8.5 (pH-optimum at pH 8.5 is absent in crude enzyme preparations) [Schulz 1988]
pH range in Secale cereale: 6-9 (50% of maximal activity at pH 6.0 and pH 9.0) [Schulz 1988]
Temperature optimum in Secale cereale: 52 °C [Schulz 1988]
Stability in Secale cereale: freezing without glycerol, complete inactivation [Schulz 1988]
Storage in Secale cereale: -20°C, 50% glycerol, 3 months, 30-50% loss of activity [Schulz 1988]
Purification in Secale cereale: Ultrogel AcA 44, ultrafiltration, hydroxylapatite, partial purification [Schulz 1988]

Enzyme: EC 2.4.1.190: luteolin-7-O-glucuronide 2''-O-glucuronosyltransferase.
Class: Transferases > Glycosyltransferases > Hexosyltransferases
Synonyms: glucuronosyltransferase, uridine diphosphoglucuronate-luteolin 7-O-glucuronide, LMT, luteolin-7-O-glucuronide 7-O-glucuronosyltransferase, UDP-glucuronate:luteolin 7-O-glucuronide-glucuronosyltransferase, UDP-glucuronate:luteolin-7-O-beta-D-glucuronide 7-O-glucuronosyltransferase, UDPglucuronate:luteolin-7-O-beta-D-glucuronide 7-O-glucuronosyltransferase
KEGG pathways: Flavone and flavonol biosynthesis
MetaCyc pathways: luteolin triglucuronide biosynthesis
Protein in Secale cereale: rye [Schulz 1988, Anhalt 1992]

References:
[Schulz 1988] Schulz, M.; Weissenböck, G. Three specific UDP-glucuronate: flavone-glucuronosyl-transferases from primary leaves of Secale cereale (1988), Phytochemistry, 27, 1261-1267.
[Anhalt 1992] Anhalt, S.; Weissenböck, G. Subcellular localization of luteolin glucuronides and related enzymes in rye mesophyll (1992), Planta, 187, 83-88.